Immune defenses of the mammary gland epithelium of dairy ruminants
Immune defenses of the mammary gland epithelium of dairy ruminants. Pascal Rainard, et al. Front Immunol. 2022;13:1031785. PMC9634088, F2

Schematic view of the potential capacity of MECs to sense and react to bacteria that invade the MG lumen. At the apical side of the cell, the plasma membrane exposes Toll-like receptors (TLR1, TLR2, TLR6, TLR4) that pair to interact with bacterial lipoproteins and LPS. The TLRs receive help from accessory molecules such as CD36 and MD2. TLR5 has not been documented in relation to MECs. MECs are devoid of membrane CD14, but milk provides soluble CD14 (sCD14). This allows TLR4 to be internalized upon ligation to smooth LPS in endosomes from where the TRAM-TRIF adaptors can be recruited to activate TRAF3. TLR3 from endosomes can also activate TRAF3. The TRIF-dependent signaling pathway induces the translocation of IRF3, resulting in the induction of type 1 IFNs and IFN-inducible genes. Contrary to TLR3, the other TLRs depend on the adaptor molecule Myd88. This triggers a cascade of activating steps involving TRAF6 and allows NF-κB to translocate into the nucleus and activate the transcription of cytokine genes. Another activation pathway mobilizes the MAP kinase cascade and leads to the activation of the transcription factor AP-1, critical in the activation of cytokine genes. MECs can respond to degradation products of bacterial cell wall peptidoglycan via the cytosolic sensors NOD1 and NOD2. The oligomerization of these sensors induces the recruitment of the adaptor protein RIP2, followed by the activation of the NF-κB pathway (). A number of stimuli induce the formation of molecular platforms called inflammasomes. The NLRP3 inflammasome recruits Caspase 1 that can cleave pro-IL-1β molecules and contribute to the secretion of the mature pro-inflammatory cytokine IL-1β. TRIF, Toll/IL-1 receptor (TIR) domain-containing adaptor protein inducing IFNβ; TRAM, TRIF-related adaptor molecule; IRF3, IFN-regulatory factor 3; Myd88, myeloid differentiation primary-response protein 88; NOD, nucleotide-binding oligomerisation domain; RIP2, Receptor-interacting-serine/threonine-protein kinase 2.

Possible Homo sapiens genes, matched automatically to the figure's text: CD36, TLR1, TIRAP, MYD88, TLR2, TLR6, TRAF6, TLR4, TRAF3, IRF3, TLR3, NOD1, NOD2, IL1B
